Perazine
KEGG compound C16903

## Properties
* Formula: C20H25N3S
* Exact mass: 339.1769
* Mol weight: 339.50

## Cross-references
* CAS: 84-97-9
* PubChem: 96023399
* ChEBI: 59118
* J-GLOBAL: J9.873F
